Equation: a UDP-3-O-[(3R)-3-hydroxyacyl]-N-acetyl-alpha-D-glucosamine + H2O = a UDP-3-O-[(3R)-3-hydroxyacyl]-alpha-D-glucosamine + acetate
Participants:
- a UDP-3-O-[(3R)-3-hydroxyacyl]-N-acetyl-alpha-D-glucosamine [UDP-3-O-[(3R)-hydroxyacyl]-N-acetyl-α-D-glucosamine(2−)]: CHEBI:173225; formula C20H28N3O19P2R, charge -2; SMILES *[C@@H](O)CC(=O)O[C@H]1[C@H](O)[C@@H](CO)O[C@H](OP(=O)([O-])OP(=O)([O-])OC[C@H]2O[C@@H](n3ccc(=O)[nH]c3=O)[C@H](O)[C@@H]2O)[C@@H]1NC(C)=O
- H2O [water]: CHEBI:15377; formula H2O, charge 0; SMILES O
- a UDP-3-O-[(3R)-3-hydroxyacyl]-alpha-D-glucosamine [UDP-3-O-[(3R)-hydroxyacyl]-α-D-glucosamine(1−)]: CHEBI:137740; formula C18H27N3O18P2R, charge -1; SMILES *[C@@H](O)CC(=O)O[C@@H]1[C@@H]([NH3+])[C@@H](OP(=O)([O-])OP(=O)([O-])OC[C@H]2O[C@@H](n3ccc(=O)[nH]c3=O)[C@H](O)[C@@H]2O)O[C@H](CO)[C@H]1O
- acetate: CHEBI:30089; formula C2H3O2, charge -1; SMILES CC(=O)[O-]
Reaction SMILES (left to right): *[C@@H](O)CC(=O)O[C@H]1[C@H](O)[C@@H](CO)O[C@H](OP(=O)([O-])OP(=O)([O-])OC[C@H]2O[C@@H](N3C=CC(=O)NC3=O)[C@H](O)[C@@H]2O)[C@@H]1NC(C)=O.[H]O[H]>>*[C@@H](O)CC(=O)O[C@@H]1[C@@H]([NH3+])[C@@H](OP(=O)([O-])OP(=O)([O-])OC[C@H]2O[C@@H](N3C=CC(=O)NC3=O)[C@H](O)[C@@H]2O)O[C@H](CO)[C@H]1O.CC(=O)[O-]
Status: approved, chemically balanced.
General form of 1 reaction(s):
- UDP-3-O-[(3R)-3-hydroxytetradecanoyl]-N-acetyl-alpha-D-glucosamine + H2O = UDP-3-O-[(3R)-3-hydroxytetradecanoyl]-alpha-D-glucosamine + acetate (RHEA:25209)

Enzymes curated in Swiss-Prot (322 proteins, 318 organisms):
- Aquifex aeolicus (strain VF5): lpxC (O67648; experimental; PMID:11148046, PMID:15705580)
- Escherichia coli (strain K12): lpxC (P0A725; experimental; PMID:10026271, PMID:11148046, PMID:15705580, PMID:8530464, PMID:8824222)
- Pseudomonas aeruginosa (strain ATCC 15692 / DSM 22644 / CIP 104116 / JCM 14847 / LMG 12228 / 1C / PRS 101 / PAO1): lpxC (P47205; experimental; PMID:9068651)
- Acidithiobacillus ferrooxidans (strain ATCC 23270 / DSM 14882 / CIP 104768 / NCIMB 8455) (Ferrobacillus ferrooxidans (strain ATCC 23270)): lpxC (B7J3W7; by sequence model)
- Acidithiobacillus ferrooxidans (strain ATCC 53993 / BNL-5-31) (Leptospirillum ferrooxidans (ATCC 53993)): lpxC (B5ELD7; by sequence model)
- Acidovorax ebreus (strain TPSY) (Diaphorobacter sp. (strain TPSY)): lpxC (B9MFQ5; by sequence model)
- Acidovorax sp. (strain JS42): lpxC (A1WBZ9; by sequence model)
- Acinetobacter baumannii (strain AB307-0294): lpxC (B7GV79; by sequence model)
- Acinetobacter baumannii (strain ACICU): lpxC (B2I1I9; by sequence model)
- Acinetobacter baumannii (strain ATCC 17978 / DSM 105126 / CIP 53.77 / LMG 1025 / NCDC KC755 / 5377): lpxC (A3M9X5; by sequence model)
- Acinetobacter baumannii (strain AYE): lpxC (B0V9D9; by sequence model)
- Acinetobacter baumannii (strain SDF): lpxC (B0VNZ3; by sequence model)
- Acinetobacter baylyi (strain ATCC 33305 / BD413 / ADP1): lpxC (Q6F709; by sequence model)
- Actinobacillus pleuropneumoniae serotype 3 (strain JL03): lpxC (B0BRI3; by sequence model)
- Actinobacillus pleuropneumoniae serotype 5b (strain L20): lpxC (A3MY96; by sequence model)
- Actinobacillus pleuropneumoniae serotype 7 (strain AP76): lpxC (B3GZL4; by sequence model)
- Actinobacillus succinogenes (strain ATCC 55618 / DSM 22257 / CCUG 43843 / 130Z): lpxC (A6VQM7; by sequence model)
- Aeromonas hydrophila subsp. hydrophila (strain ATCC 7966 / DSM 30187 / BCRC 13018 / CCUG 14551 / JCM 1027 / KCTC 2358 / NCIMB 9240 / NCTC 8049): lpxC (A0KPW7; by sequence model)
- Aeromonas salmonicida (strain A449): lpxC (A4SI61; by sequence model)
- Albidiferax ferrireducens (strain ATCC BAA-621 / DSM 15236 / T118) (Rhodoferax ferrireducens): lpxC (Q21SY0; by sequence model)
- Alcanivorax borkumensis (strain ATCC 700651 / DSM 11573 / NCIMB 13689 / SK2): lpxC (Q0VRZ6; by sequence model)
- Aliarcobacter butzleri (strain RM4018) (Arcobacter butzleri): lpxC (A8EWD3; by sequence model)
- Aliivibrio fischeri (strain ATCC 700601 / ES114) (Vibrio fischeri): lpxC (Q5E2Q6; by sequence model)
- Aliivibrio salmonicida (strain LFI1238) (Vibrio salmonicida (strain LFI1238)): lpxC (B6ELH0; by sequence model)
- Alkalilimnicola ehrlichii (strain ATCC BAA-1101 / DSM 17681 / MLHE-1): lpxC (Q0A6K9; by sequence model)
- Anaeromyxobacter dehalogenans (strain 2CP-C): lpxC (Q2IPK1; by sequence model)
- Anaeromyxobacter sp. (strain Fw109-5): lpxC (A7H914; by sequence model)
- Arabidopsis thaliana (Mouse-ear cress): LPXC1 (F4IAT8; by similarity); LPXC5 (F4IAW1; by similarity); LPXC2 (P0DKB7; by similarity); LPXC3 (P0DKB8; by similarity); LPXC4 (P0DKB9; by similarity)
- Aromatoleum aromaticum (strain DSM 19018 / LMG 30748 / EbN1) (Azoarcus sp. (strain EbN1)): lpxC (Q5P702; by sequence model)
- Azoarcus olearius: lpxC (A1K3V2; by sequence model)
- Azotobacter vinelandii (strain DJ / ATCC BAA-1303): lpxC (C1DQA6; by sequence model)
- Bacteroides thetaiotaomicron (strain ATCC 29148 / DSM 2079 / JCM 5827 / CCUG 10774 / NCTC 10582 / VPI-5482 / E50): lpxC/fabZ (Q8A015)
- Bdellovibrio bacteriovorus (strain ATCC 15356 / DSM 50701 / NCIMB 9529 / HD100): lpxC (Q6MKC0; by sequence model)
- Blochmanniella floridana: lpxC (Q7VQI3; by sequence model)
- Blochmanniella pennsylvanica (strain BPEN): lpxC (Q493P6; by sequence model)
- Bordetella avium (strain 197N): lpxC (Q2KVH1; by sequence model)
- Bordetella bronchiseptica (strain ATCC BAA-588 / NCTC 13252 / RB50) (Alcaligenes bronchisepticus): lpxC (Q7WFS8; by sequence model)
- Bordetella parapertussis (strain 12822 / ATCC BAA-587 / NCTC 13253): lpxC (Q7W4C0; by sequence model)
- Bordetella pertussis (strain Tohama I / ATCC BAA-589 / NCTC 13251): lpxC (Q7VUQ9; by sequence model)
- Brucella abortus (strain 2308): lpxC (Q2YLZ2; by sequence model)
- Brucella abortus (strain S19): lpxC (B2S6P7; by sequence model)
- Brucella abortus biovar 1 (strain 9-941): lpxC (Q57C85; by sequence model)
- Brucella canis (strain ATCC 23365 / NCTC 10854 / RM-666): lpxC (A9M683; by sequence model)
- Brucella melitensis biotype 1 (strain ATCC 23456 / CCUG 17765 / NCTC 10094 / 16M): lpxC (Q8YI59; by sequence model)
- Brucella melitensis biotype 2 (strain ATCC 23457): lpxC (C0RE63; by sequence model)
- Brucella ovis (strain ATCC 25840 / 63/290 / NCTC 10512): lpxC (A5VRG8; by sequence model)
- Brucella suis (strain ATCC 23445 / NCTC 10510): lpxC (B0CHL2; by sequence model)
- Brucella suis biovar 1 (strain 1330): lpxC (Q8FZP9; by sequence model)
- Burkholderia ambifaria (strain ATCC BAA-244 / DSM 16087 / CCUG 44356 / LMG 19182 / AMMD) (Burkholderia cepacia (strain AMMD)): lpxC (Q0BIJ4; by sequence model)
- Burkholderia ambifaria (strain MC40-6): lpxC (B1YST1; by sequence model)
- Burkholderia cenocepacia (strain ATCC BAA-245 / DSM 16553 / LMG 16656 / NCTC 13227 / J2315 / CF5610) (Burkholderia cepacia (strain J2315)): lpxC (B4E5Y5; by sequence model)
- Burkholderia cenocepacia (strain HI2424): lpxC (A0K493; by sequence model)
- Burkholderia lata (strain ATCC 17760 / DSM 23089 / LMG 22485 / NCIMB 9086 / R18194 / 383): lpxC (Q39JW3; by sequence model)
- Burkholderia mallei (strain ATCC 23344): lpxC (Q62GT5; by sequence model)
- Burkholderia mallei (strain NCTC 10229): lpxC (A2S5T7; by sequence model)
- Burkholderia mallei (strain NCTC 10247): lpxC (A3MR71; by sequence model)
- Burkholderia mallei (strain SAVP1): lpxC (A1V0R0; by sequence model)
- Burkholderia multivorans (strain ATCC 17616 / 249): lpxC (A9AI89; by sequence model)
- Burkholderia orbicola (strain AU 1054): lpxC (Q1BZF6; by sequence model)
- Burkholderia orbicola (strain MC0-3): lpxC (B1JV85; by sequence model)
- Burkholderia pseudomallei (strain 1106a): lpxC (A3NZK8; by sequence model)
- Burkholderia pseudomallei (strain 1710b): lpxC (Q3JNE6; by sequence model)
- Burkholderia pseudomallei (strain 668): lpxC (A3NDV6; by sequence model)
- Burkholderia pseudomallei (strain K96243): lpxC (Q63QK4; by sequence model)
- Burkholderia thailandensis (strain ATCC 700388 / DSM 13276 / CCUG 48851 / CIP 106301 / E264): lpxC (Q2SZH6; by sequence model)
- Burkholderia vietnamiensis (strain G4 / LMG 22486) (Burkholderia cepacia (strain R1808)): lpxC (A4JBA1; by sequence model)
- Campylobacter concisus (strain 13826): lpxC (A7ZC65; by sequence model)
- Campylobacter curvus (strain 525.92): lpxC (A7GZZ5; by sequence model)
- Campylobacter fetus subsp. fetus (strain 82-40): lpxC (A0RQZ8; by sequence model)
- Campylobacter hominis (strain ATCC BAA-381 / DSM 21671 / CCUG 45161 / LMG 19568 / NCTC 13146 / CH001A): lpxC (A7I3V4; by sequence model)
- Campylobacter jejuni (strain RM1221): lpxC (Q5HX34; by sequence model)
- Campylobacter jejuni subsp. doylei (strain ATCC BAA-1458 / RM4099 / 269.97): lpxC (A7H1L1; by sequence model)
- Campylobacter jejuni subsp. jejuni serotype O:2 (strain ATCC 700819 / NCTC 11168): lpxC (Q9PIZ5; by sequence model)
- Campylobacter jejuni subsp. jejuni serotype O:23/36 (strain 81-176): lpxC (A1VXL5; by sequence model)
- Campylobacter jejuni subsp. jejuni serotype O:6 (strain 81116 / NCTC 11828): lpxC (A8FJT7; by sequence model)
- Campylobacter lari (strain RM2100 / D67 / ATCC BAA-1060): lpxC (B9KEU6; by sequence model)
- Cellvibrio japonicus (strain Ueda107) (Pseudomonas fluorescens subsp. cellulosa): lpxC (B3PCL2; by sequence model)
- Chlamydia abortus (strain DSM 27085 / S26/3) (Chlamydophila abortus): lpxC (Q5L725; by sequence model)
- Chlamydia caviae (strain ATCC VR-813 / DSM 19441 / 03DC25 / GPIC) (Chlamydophila caviae): lpxC (Q824Q4; by sequence model)
- Chlamydia felis (strain Fe/C-56) (Chlamydophila felis): lpxC (Q252U8; by sequence model)
- Chlamydia muridarum (strain MoPn / Nigg): lpxC (Q9PJK9; by sequence model)
- Chlamydia pneumoniae (Chlamydophila pneumoniae): lpxC (Q9Z7Q2; by sequence model)
- Chlamydia trachomatis serovar A (strain ATCC VR-571B / DSM 19440 / HAR-13): lpxC (Q3KLG4; by sequence model)
- Chlamydia trachomatis serovar D (strain ATCC VR-885 / DSM 19411 / UW-3/Cx): lpxC (O84538; by sequence model)
- Chlamydia trachomatis serovar L2 (strain ATCC VR-902B / DSM 19102 / 434/Bu): lpxC (B0B8A7; by sequence model)
- Chlamydia trachomatis serovar L2b (strain UCH-1/proctitis): lpxC (B0B9Y6; by sequence model)
- Chlorobaculum tepidum (strain ATCC 49652 / DSM 12025 / NBRC 103806 / TLS) (Chlorobium tepidum): lpxC/fabZ (Q8KBX0)
- Chromobacterium violaceum (strain ATCC 12472 / DSM 30191 / JCM 1249 / CCUG 213 / NBRC 12614 / NCIMB 9131 / NCTC 9757 / MK): lpxC (Q7NQ05; by sequence model)
- Chromohalobacter israelensis (strain ATCC BAA-138 / DSM 3043 / CIP 106854 / NCIMB 13768 / 1H11) (Chromohalobacter salexigens): lpxC (Q1QVH3; by sequence model)
- Citrifermentans bemidjiense (strain ATCC BAA-1014 / DSM 16622 / JCM 12645 / Bem) (Geobacter bemidjiensis): lpxC (B5EFL8; by sequence model)
- Citrobacter koseri (strain ATCC BAA-895 / CDC 4225-83 / SGSC4696): lpxC (A8ALK0; by sequence model)
- Colwellia psychrerythraea (strain 34H / ATCC BAA-681) (Vibrio psychroerythus): lpxC (Q47VR7; by sequence model)
- Coxiella burnetii (strain CbuG_Q212) (Coxiella burnetii (strain Q212)): lpxC (B6J2P6; by sequence model)
- Coxiella burnetii (strain CbuK_Q154) (Coxiella burnetii (strain Q154)): lpxC (B6J5J6; by sequence model)
- Coxiella burnetii (strain Dugway 5J108-111): lpxC (A9KEQ6; by sequence model)
- Coxiella burnetii (strain RSA 331 / Henzerling II): lpxC (A9NA51; by sequence model)
- Coxiella burnetii (strain RSA 493 / Nine Mile phase I): lpxC (Q83F11; by sequence model)
- Cronobacter sakazakii (strain ATCC BAA-894) (Enterobacter sakazakii): lpxC (A7MQ65; by sequence model)
- Cupriavidus metallidurans (strain ATCC 43123 / DSM 2839 / NBRC 102507 / CH34) (Ralstonia metallidurans): lpxC (Q1LIN3; by sequence model)
- Cupriavidus necator (strain ATCC 17699 / DSM 428 / KCTC 22496 / NCIMB 10442 / H16 / Stanier 337) (Ralstonia eutropha): lpxC (Q0K6N1; by sequence model)
- Cupriavidus pinatubonensis (strain JMP 134 / LMG 1197) (Cupriavidus necator (strain JMP 134)): lpxC (Q46X01; by sequence model)
- Cupriavidus taiwanensis (strain DSM 17343 / BCRC 17206 / CCUG 44338 / CIP 107171 / LMG 19424 / R1) (Ralstonia taiwanensis (strain LMG 19424)): lpxC (B3R6V2; by sequence model)
- Cyanidium caldarium (Red alga): lpxC (Q9TLX3; by sequence model)
- Dechloromonas aromatica (strain RCB): lpxC (Q47AB0; by sequence model)
- Delftia acidovorans (strain DSM 14801 / SPH-1): lpxC (A9BUL2; by sequence model)
- Ectopseudomonas mendocina (strain ymp) (Pseudomonas mendocina): lpxC (A4XQT0; by sequence model)
- Edwardsiella ictaluri (strain 93-146): lpxC (C5B9G2; by sequence model)
- Enterobacter sp. (strain 638): lpxC (A4W6J9; by sequence model)
- Erwinia tasmaniensis (strain DSM 17950 / CFBP 7177 / CIP 109463 / NCPPB 4357 / Et1/99): lpxC (B2VD67; by sequence model)
- Escherichia coli (strain 55989 / EAEC): lpxC (B7LFW6; by sequence model)
- Escherichia coli (strain ATCC 8739 / DSM 1576 / NBRC 3972 / NCIMB 8545 / WDCM 00012 / Crooks): lpxC (B1IR82; by sequence model)
- Escherichia coli (strain K12 / DH10B): lpxC (B1XC73; by sequence model)
- Escherichia coli (strain K12 / MC4100 / BW2952): lpxC (C4ZRJ1; by sequence model)
- Escherichia coli (strain SE11): lpxC (B6HZ74; by sequence model)
- Escherichia coli (strain SMS-3-5 / SECEC): lpxC (B1LG33; by sequence model)
- Escherichia coli (strain UTI89 / UPEC): lpxC (Q1RG99; by sequence model)
- Escherichia coli O127:H6 (strain E2348/69 / EPEC): lpxC (B7UIE6; by sequence model)
- Escherichia coli O139:H28 (strain E24377A / ETEC): lpxC (A7ZHI7; by sequence model)
- Escherichia coli O157:H7: lpxC (P0A727; by sequence model)
- Escherichia coli O157:H7 (strain EC4115 / EHEC): lpxC (B5YZD2; by sequence model)
- Escherichia coli O17:K52:H18 (strain UMN026 / ExPEC): lpxC (B7N7W9; by sequence model)
- Escherichia coli O1:K1 / APEC: lpxC (A1A7E1; by sequence model)
- Escherichia coli O45:K1 (strain S88 / ExPEC): lpxC (B7MAL9; by sequence model)
- Escherichia coli O6:H1 (strain CFT073 / ATCC 700928 / UPEC): lpxC (P0A726; by sequence model)
- Escherichia coli O6:K15:H31 (strain 536 / UPEC): lpxC (Q0TLP3; by sequence model)
- Escherichia coli O7:K1 (strain IAI39 / ExPEC): lpxC (B7NHK2; by sequence model)
- Escherichia coli O8 (strain IAI1): lpxC (B7M139; by sequence model)
- Escherichia coli O81 (strain ED1a): lpxC (B7MNV5; by sequence model)
- Escherichia coli O9:H4 (strain HS): lpxC (A7ZW48; by sequence model)
- Escherichia fergusonii (strain ATCC 35469 / DSM 13698 / CCUG 18766 / IAM 14443 / JCM 21226 / LMG 7866 / NBRC 102419 / NCTC 12128 / CDC 0568-73): lpxC (B7LWG2; by sequence model)
- Francisella tularensis subsp. holarctica (strain FTNF002-00 / FTA): lpxC (A7NET5; by sequence model)
- Francisella tularensis subsp. holarctica (strain LVS): lpxC (Q2A186; by sequence model)
- Francisella tularensis subsp. holarctica (strain OSU18): lpxC (Q0BK05; by sequence model)
- Francisella tularensis subsp. tularensis (strain FSC 198): lpxC (Q14JP5; by sequence model)
- Francisella tularensis subsp. tularensis (strain SCHU S4 / Schu 4): lpxC (Q5NI92; by sequence model)
- Francisella tularensis subsp. tularensis (strain WY96-3418): lpxC (A4J049; by sequence model)
- Geobacter sp. (strain M21): lpxC (C6E4T9; by sequence model)
- Geotalea uraniireducens (strain Rf4) (Geobacter uraniireducens): lpxC (A5GA17; by sequence model)
- Glaesserella parasuis serovar 5 (strain SH0165) (Haemophilus parasuis): lpxC (B8F3C2; by sequence model)
- Gloeothece citriformis (strain PCC 7424) (Cyanothece sp. (strain PCC 7424)): lpxC (B7KKQ2; by sequence model)
- Haemophilus ducreyi (strain 35000HP / ATCC 700724): lpxC (Q7VMY6; by sequence model)
- Haemophilus influenzae (strain 86-028NP): lpxC (Q4QLF2; by sequence model)
- Haemophilus influenzae (strain ATCC 51907 / DSM 11121 / KW20 / Rd): lpxC (P45070; by sequence model)
- Haemophilus influenzae (strain PittEE): lpxC (A5UCW3; by sequence model)
- Haemophilus influenzae (strain PittGG): lpxC (A5UIR8; by sequence model)
- Hahella chejuensis (strain KCTC 2396): lpxC (Q2S9Z8; by sequence model)
- Halorhodospira halophila (strain DSM 244 / SL1) (Ectothiorhodospira halophila (strain DSM 244 / SL1)): lpxC (A1WYT6; by sequence model)
- Hamiltonella defensa subsp. Acyrthosiphon pisum (strain 5AT): lpxC (C4K730; by sequence model)
- Helicobacter hepaticus (strain ATCC 51449 / 3B1): lpxC (Q7VHF2; by sequence model)
- Helicobacter pylori (strain ATCC 700392 / 26695) (Campylobacter pylori): lpxC (O25692; by sequence model)
- Helicobacter pylori (strain HPAG1): lpxC (Q1CUB0; by sequence model)
- Helicobacter pylori (strain J99 / ATCC 700824) (Campylobacter pylori J99): lpxC (Q9ZM50; by sequence model)
- Histophilus somni (strain 129Pt) (Haemophilus somnus): lpxC (Q0I1C7; by sequence model)
- Histophilus somni (strain 2336) (Haemophilus somnus): lpxC (B0US73; by sequence model)
- Hydrogenovibrio crunogenus (strain DSM 25203 / XCL-2) (Thiomicrospira crunogena): lpxC (Q31I39; by sequence model)
- Idiomarina loihiensis (strain ATCC BAA-735 / DSM 15497 / L2-TR): lpxC (Q5R0M7; by sequence model)
- Klebsiella pneumoniae subsp. pneumoniae (strain ATCC 700721 / MGH 78578): lpxC (A6T4N9; by sequence model)
- Klebsiella variicola (strain 342) (Klebsiella pneumoniae): lpxC (B5Y1U1; by sequence model)
- Laribacter hongkongensis (strain HLHK9): lpxC (C1D5L0; by sequence model)
- Lawsonia intracellularis (strain PHE/MN1-00): lpxC (Q1MQP6; by sequence model)
- Legionella pneumophila (strain Corby): lpxC (A5IAW8; by sequence model)
- Legionella pneumophila (strain Lens): lpxC (Q5WTJ3; by sequence model)
- Legionella pneumophila (strain Paris): lpxC (Q5X1T2; by sequence model)
- Legionella pneumophila subsp. pneumophila (strain Philadelphia 1 / ATCC 33152 / DSM 7513): lpxC (Q5ZSB1; by sequence model)
- Leptospira biflexa serovar Patoc (strain Patoc 1 / ATCC 23582 / Paris): lpxC (B0SS82; by sequence model)
- Leptospira biflexa serovar Patoc (strain Patoc 1 / Ames): lpxC (B0S9V0; by sequence model)
- Leptospira borgpetersenii serovar Hardjo-bovis (strain JB197): lpxC (Q04T70; by sequence model)
- Leptospira borgpetersenii serovar Hardjo-bovis (strain L550): lpxC (Q051J2; by sequence model)
- Leptospira interrogans serogroup Icterohaemorrhagiae serovar Lai (strain 56601): lpxC (Q8F3U4; by sequence model)
- Leptospira interrogans serogroup Icterohaemorrhagiae serovar copenhageni (strain Fiocruz L1-130): lpxC (Q72RV5; by sequence model)
- Mannheimia succiniciproducens (strain KCTC 0769BP / MBEL55E): lpxC (Q65RZ4; by sequence model)
- Marinobacter nauticus (strain ATCC 700491 / DSM 11845 / VT8) (Marinobacter aquaeolei): lpxC (A1U3F2; by sequence model)
- Marinomonas sp. (strain MWYL1): lpxC (A6VYJ2; by sequence model)
- Methylobacillus flagellatus (strain ATCC 51484 / DSM 6875 / VKM B-1610 / KT): lpxC (Q1GZ08; by sequence model)
- Methylococcus capsulatus (strain ATCC 33009 / NCIMB 11132 / Bath): lpxC (Q604W4; by sequence model)
- Myxococcus xanthus (strain DK1622): lpxC (Q1D2K0; by sequence model)
- Nautilia profundicola (strain ATCC BAA-1463 / DSM 18972 / AmH): lpxC (B9L6E8; by sequence model)
- Neisseria gonorrhoeae (strain ATCC 700825 / FA 1090): lpxC (Q5F569; by sequence model)
- Neisseria meningitidis serogroup A / serotype 4A (strain DSM 15465 / Z2491): lpxC (Q9JWS2; by sequence model)
- Neisseria meningitidis serogroup B (strain ATCC BAA-335 / MC58): lpxC (Q9K1Q3; by sequence model)
- Neisseria meningitidis serogroup C (strain 053442): lpxC (A9LZR8; by sequence model)
- Neisseria meningitidis serogroup C / serotype 2a (strain ATCC 700532 / DSM 15464 / FAM18): lpxC (A1KR52; by sequence model)
- Nitratidesulfovibrio vulgaris (strain ATCC 29579 / DSM 644 / CCUG 34227 / NCIMB 8303 / VKM B-1760 / Hildenborough) (Desulfovibrio vulgaris): lpxC (Q727D8; by sequence model)
- Nitratiruptor sp. (strain SB155-2): lpxC (A6Q223; by sequence model)
- Nitrosococcus oceani (strain ATCC 19707 / BCRC 17464 / JCM 30415 / NCIMB 11848 / C-107): lpxC (Q3J796; by sequence model)
- Nostoc punctiforme (strain ATCC 29133 / PCC 73102): lpxC (B2IWK6; by sequence model)
- Nostoc sp. (strain PCC 7120 / SAG 25.82 / UTEX 2576): lpxC (Q8YUR5; by sequence model)
- Oleidesulfovibrio alaskensis (strain ATCC BAA-1058 / DSM 17464 / G20) (Desulfovibrio alaskensis): lpxC (Q30X16; by sequence model)
- Paraburkholderia phymatum (strain DSM 17167 / CIP 108236 / LMG 21445 / STM815) (Burkholderia phymatum): lpxC (B2JHF3; by sequence model)
- Paraburkholderia phytofirmans (strain DSM 17436 / LMG 22146 / PsJN) (Burkholderia phytofirmans): lpxC (B2SYW8; by sequence model)
- Paraburkholderia xenovorans (strain LB400): lpxC (Q13TZ9; by sequence model)
- Paracidovorax citrulli (strain AAC00-1) (Acidovorax citrulli): lpxC (A1TKD7; by sequence model)
- Paramagnetospirillum magneticum (strain ATCC 700264 / AMB-1) (Magnetospirillum magneticum): lpxC (Q2W0G6; by sequence model)
- Pasteurella multocida (strain Pm70): lpxC (Q9CPA5; by sequence model)
- Pectobacterium atrosepticum (strain SCRI 1043 / ATCC BAA-672) (Erwinia carotovora subsp. atroseptica): lpxC (Q6D0I9; by sequence model)
- Phenylobacterium zucineum (strain HLK1): lpxC (B4RFF2; by sequence model)
- Photobacterium profundum (strain SS9): lpxC (Q6LMG1; by sequence model)
- Photorhabdus laumondii subsp. laumondii (strain DSM 15139 / CIP 105565 / TT01) (Photorhabdus luminescens subsp. laumondii): lpxC (Q7N153; by sequence model)
- Polaromonas naphthalenivorans (strain CJ2): lpxC (A1VST0; by sequence model)
- Polaromonas sp. (strain JS666 / ATCC BAA-500): lpxC (Q12EK9; by sequence model)
- Polynucleobacter asymbioticus (strain DSM 18221 / CIP 109841 / QLW-P1DMWA-1) (Polynucleobacter necessarius subsp. asymbioticus): lpxC (A4SV81; by sequence model)
- Polynucleobacter necessarius subsp. necessarius (strain STIR1): lpxC (B1XT16; by sequence model)
- Porphyromonas gingivalis (strain ATCC BAA-308 / W83): lpxC/fabZ (Q7MXT8)
- Proteus mirabilis (strain HI4320): lpxC (B4F105; by sequence model)
- Pseudoalteromonas atlantica (strain T6c / ATCC BAA-1087): lpxC (Q15Q23; by sequence model)
- Pseudoalteromonas translucida (strain TAC 125): lpxC (Q3IFY6; by sequence model)
- Pseudomonas aeruginosa (strain LESB58): lpxC (B7UZI4; by sequence model)
- Pseudomonas aeruginosa (strain UCBPP-PA14): lpxC (Q02H34; by sequence model)
- Pseudomonas entomophila (strain DSM 28517 / CCUG 61470 / CECT 7985 / L48): lpxC (Q1I5C4; by sequence model)
- Pseudomonas fluorescens (strain ATCC BAA-477 / NRRL B-23932 / Pf-5): lpxC (Q4K6J9; by sequence model)
- Pseudomonas fluorescens (strain Pf0-1): lpxC (Q3K750; by sequence model)
- Pseudomonas fluorescens (strain SBW25): lpxC (C3KDE0; by sequence model)
- Pseudomonas paraeruginosa (strain DSM 24068 / PA7) (Pseudomonas aeruginosa (strain PA7)): lpxC (A6VB79; by sequence model)
- Pseudomonas putida (strain ATCC 47054 / DSM 6125 / CFBP 8728 / NCIMB 11950 / KT2440): lpxC (Q88N71; by sequence model)
- Pseudomonas putida (strain ATCC 700007 / DSM 6899 / JCM 31910 / BCRC 17059 / LMG 24140 / F1): lpxC (A5W8P4; by sequence model)
- Pseudomonas putida (strain GB-1): lpxC (B0KFS0; by sequence model)
- Pseudomonas putida (strain W619): lpxC (B1J3I7; by sequence model)
- Pseudomonas savastanoi pv. phaseolicola (strain 1448A / Race 6) (Pseudomonas syringae pv. phaseolicola (strain 1448A / Race 6)): lpxC (Q48EG4; by sequence model)
- Pseudomonas syringae pv. syringae (strain B728a): lpxC (Q4ZNZ6; by sequence model)
- Pseudomonas syringae pv. tomato (strain ATCC BAA-871 / DC3000): lpxC (Q87WZ1; by sequence model)
- Psychrobacter arcticus (strain DSM 17307 / VKM B-2377 / 273-4): lpxC (Q4FQW6; by sequence model)
- Psychrobacter cryohalolentis (strain ATCC BAA-1226 / DSM 17306 / VKM B-2378 / K5): lpxC (Q1Q950; by sequence model)
- Psychrobacter sp. (strain PRwf-1): lpxC (A5WCU4; by sequence model)
- Ralstonia nicotianae (strain ATCC BAA-1114 / GMI1000) (Ralstonia solanacearum): lpxC (Q9KHL6; by sequence model)
- Ralstonia pickettii (strain 12J): lpxC (B2UCX0; by sequence model)
- Rickettsia africae (strain ESF-5): lpxC (C3PMV2; by sequence model)
- Rickettsia bellii (strain OSU 85-389): lpxC (A8GWA4; by sequence model)
- Rickettsia bellii (strain RML369-C): lpxC (Q1RHX9; by sequence model)
- Rickettsia canadensis (strain McKiel): lpxC (A8EY05; by sequence model)
- Rickettsia conorii (strain ATCC VR-613 / Malish 7): lpxC (Q92IT1; by sequence model)
- Rickettsia felis (strain ATCC VR-1525 / URRWXCal2) (Rickettsia azadi): lpxC (Q4UKP8; by sequence model)
- Rickettsia prowazekii (strain Madrid E): lpxC (Q9ZDS1; by sequence model)
- Rickettsia typhi (strain ATCC VR-144 / Wilmington): lpxC (Q68XB5; by sequence model)
- Ruthia magnifica subsp. Calyptogena magnifica: lpxC (A1AW96; by sequence model)
- Saccharophagus degradans (strain 2-40 / ATCC 43961 / DSM 17024): lpxC (Q21MG3; by sequence model)
- Salmonella agona (strain SL483): lpxC (B5F7X0; by sequence model)
- Salmonella arizonae (strain ATCC BAA-731 / CDC346-86 / RSK2980): lpxC (A9MQB6; by sequence model)
- Salmonella choleraesuis (strain SC-B67): lpxC (Q57TC4; by sequence model)
- Salmonella dublin (strain CT_02021853): lpxC (B5FI78; by sequence model)
- Salmonella enteritidis PT4 (strain P125109): lpxC (B5R2N0; by sequence model)
- Salmonella gallinarum (strain 287/91 / NCTC 13346): lpxC (B5RH70; by sequence model)
- Salmonella heidelberg (strain SL476): lpxC (B4TJ93; by sequence model)
- Salmonella newport (strain SL254): lpxC (B4SU56; by sequence model)
- Salmonella paratyphi A (strain AKU_12601): lpxC (B5BLC8; by sequence model)
- Salmonella paratyphi A (strain ATCC 9150 / SARB42): lpxC (Q5PDD1; by sequence model)
- Salmonella paratyphi B (strain ATCC BAA-1250 / SPB7): lpxC (A9MZM5; by sequence model)
- Salmonella paratyphi C (strain RKS4594): lpxC (C0Q5J2; by sequence model)
- Salmonella schwarzengrund (strain CVM19633): lpxC (B4TXI4; by sequence model)
- Salmonella typhi: lpxC (Q8Z9G5; by sequence model)
- Salmonella typhimurium (strain LT2 / SGSC1412 / ATCC 700720): lpxC (Q8ZRT9; by sequence model)
- Shewanella amazonensis (strain ATCC BAA-1098 / SB2B): lpxC (A1S2G4; by sequence model)
- Shewanella baltica (strain OS155 / ATCC BAA-1091): lpxC (A3CZM6; by sequence model)
- Shewanella baltica (strain OS185): lpxC (A6WID6; by sequence model)
- Shewanella baltica (strain OS195): lpxC (A9KY34; by sequence model)
- Shewanella baltica (strain OS223): lpxC (B8E6A3; by sequence model)
- Shewanella denitrificans (strain OS217 / ATCC BAA-1090 / DSM 15013): lpxC (Q12SC1; by sequence model)
- Shewanella frigidimarina (strain NCIMB 400): lpxC (Q07WJ0; by sequence model)
- Shewanella halifaxensis (strain HAW-EB4): lpxC (B0TQP2; by sequence model)
- Shewanella loihica (strain ATCC BAA-1088 / PV-4): lpxC (A3QIL6; by sequence model)
- Shewanella oneidensis (strain ATCC 700550 / JCM 31522 / CIP 106686 / LMG 19005 / NCIMB 14063 / MR-1): lpxC (Q8E9Q2; by sequence model)
- Shewanella pealeana (strain ATCC 700345 / ANG-SQ1): lpxC (A8H979; by sequence model)
- Shewanella piezotolerans (strain WP3 / JCM 13877): lpxC (B8CNL6; by sequence model)
- Shewanella putrefaciens (strain CN-32 / ATCC BAA-453): lpxC (A4Y2P1; by sequence model)
- Shewanella sediminis (strain HAW-EB3): lpxC (A8FQA5; by sequence model)
- Shewanella sp. (strain ANA-3): lpxC (A0L1N7; by sequence model)
- Shewanella sp. (strain MR-4): lpxC (Q0HE88; by sequence model)
- Shewanella sp. (strain MR-7): lpxC (Q0HZR1; by sequence model)
- Shewanella sp. (strain W3-18-1): lpxC (A1RF01; by sequence model)
- Shewanella violacea (strain JCM 10179 / CIP 106290 / LMG 19151 / DSS12): lpxC (Q9EV47; by sequence model)
- Shewanella woodyi (strain ATCC 51908 / MS32): lpxC (B1KKX2; by sequence model)
- Shigella boydii serotype 18 (strain CDC 3083-94 / BS512): lpxC (B2U2A1; by sequence model)
- Shigella boydii serotype 4 (strain Sb227): lpxC (Q326D9; by sequence model)
- Shigella dysenteriae serotype 1 (strain Sd197): lpxC (Q32JZ6; by sequence model)
- Shigella flexneri: lpxC (P0A728; by sequence model)
- Shigella flexneri serotype 5b (strain 8401): lpxC (Q0T8A1; by sequence model)
- Shigella sonnei (strain Ss046): lpxC (Q3Z5R3; by sequence model)
- Sodalis glossinidius (strain morsitans): lpxC (Q2NVU6; by sequence model)
- Solibacter usitatus (strain Ellin6076): lpxC (Q029X9; by sequence model)
- Stenotrophomonas maltophilia (strain K279a): lpxC (B2FPA9; by sequence model)
- Stenotrophomonas maltophilia (strain R551-3): lpxC (B4SJY1; by sequence model)
- Sulfurimonas denitrificans (strain ATCC 33889 / DSM 1251) (Thiomicrospira denitrificans (strain ATCC 33889 / DSM 1251)): lpxC (Q30ST0; by sequence model)
- Sulfurovum sp. (strain NBC37-1): lpxC (A6QBQ9; by sequence model)
- Synechocystis sp. (strain ATCC 27184 / PCC 6803 / Kazusa): lpxC (P72988; by sequence model)
- Syntrophotalea carbinolica (strain DSM 2380 / NBRC 103641 / GraBd1) (Pelobacter carbinolicus): lpxC (Q3A225; by sequence model)
- Syntrophus aciditrophicus (strain SB): lpxC (Q2LVE4; by sequence model)
- Teredinibacter turnerae (strain ATCC 39867 / T7901): lpxC (C5BP28; by sequence model)
- Thermodesulfovibrio yellowstonii (strain ATCC 51303 / DSM 11347 / YP87): lpxC (B5YKK1; by sequence model)
- Thermosynechococcus vestitus (strain NIES-2133 / IAM M-273 / BP-1): lpxC (Q8DI02; by sequence model)
- Thioalkalivibrio sulfidiphilus (strain HL-EbGR7): lpxC (B8GMN6; by sequence model)
- Thiobacillus denitrificans (strain ATCC 25259 / T1): lpxC (Q3SMG6; by sequence model)
- Tolumonas auensis (strain DSM 9187 / NBRC 110442 / TA 4): lpxC (C4LA30; by sequence model)
- Trichormus variabilis (strain ATCC 29413 / PCC 7937) (Anabaena variabilis): lpxC (Q3MH15; by sequence model)
- Variovorax paradoxus (strain S110): lpxC (C5CNG0; by sequence model)
- Verminephrobacter eiseniae (strain EF01-2): lpxC (A1WI31; by sequence model)
- Vesicomyosocius okutanii subsp. Calyptogena okutanii (strain HA): lpxC (A5CWY8; by sequence model)
- Vibrio atlanticus (strain LGP32) (Vibrio splendidus (strain Mel32)): lpxC (B7VJ08; by sequence model)
- Vibrio campbellii (strain ATCC BAA-1116): lpxC (A7MXQ6; by sequence model)
- Vibrio cholerae serotype O1 (strain ATCC 39315 / El Tor Inaba N16961): lpxC (Q9KPH2; by sequence model)
- Vibrio cholerae serotype O1 (strain ATCC 39541 / Classical Ogawa 395 / O395): lpxC (A5F5P3; by sequence model)
- Vibrio cholerae serotype O1 (strain M66-2): lpxC (C3LQU1; by sequence model)
- Vibrio parahaemolyticus serotype O3:K6 (strain RIMD 2210633): lpxC (Q87SF9; by sequence model)
- Vibrio vulnificus (strain CMCP6): lpxC (Q8DEL6; by sequence model)
- Vibrio vulnificus (strain YJ016): lpxC (Q7MNU6; by sequence model)
- Wigglesworthia glossinidia brevipalpis: lpxC (Q8D300; by sequence model)
- Wolinella succinogenes (strain ATCC 29543 / DSM 1740 / CCUG 13145 / JCM 31913 / LMG 7466 / NCTC 11488 / FDC 602W) (Vibrio succinogenes): lpxC (Q7M7X7; by sequence model)
- Xanthomonas campestris pv. campestris (strain 8004): lpxC (Q4UQX6; by sequence model)
- Xanthomonas campestris pv. campestris (strain ATCC 33913 / DSM 3586 / NCPPB 528 / LMG 568 / P 25): lpxC (Q8PCJ5; by sequence model)
- Xanthomonas campestris pv. campestris (strain B100): lpxC (B0RV99; by sequence model)
- Xanthomonas citri pv. citri (strain 306): lpxC (Q8PPA3; by sequence model)
- Xanthomonas euvesicatoria pv. vesicatoria (strain 85-10) (Xanthomonas campestris pv. vesicatoria): lpxC (Q3BXE6; by sequence model)
- Xanthomonas oryzae pv. oryzae (strain KACC10331 / KXO85): lpxC (Q5GW46; by sequence model)
- Xanthomonas oryzae pv. oryzae (strain MAFF 311018): lpxC (Q2NZC4; by sequence model)
- Xanthomonas oryzae pv. oryzae (strain PXO99A): lpxC (B2SNZ9; by sequence model)
- Xylella fastidiosa (strain 9a5c): lpxC (Q9PF75; by sequence model)
- Xylella fastidiosa (strain Temecula1 / ATCC 700964): lpxC (Q87AG5; by sequence model)
- Yersinia pestis: lpxC (Q8ZIE3; by sequence model)
- Yersinia pseudotuberculosis serotype I (strain IP32953): lpxC (Q66EJ9; by sequence model)
- Yersinia pseudotuberculosis serotype O:1b (strain IP 31758): lpxC (A7FM60; by sequence model)

Literature: PMID:11148046, PMID:12819349, PMID:9068651, PMID:8530464, PMID:15705580, PMID:18287278

Enzyme classification: EC 3.5.1.108, UDP-3-O-acyl-N-acetylglucosamine deacetylase
Gene Ontology function: GO:0103117 UDP-3-O-acyl-N-acetylglucosamine deacetylase activity
Cross-references: MetaCyc RXN-22481
Rhea entry RHEA:67816.
